Transport, chloroplast in Plasmodium berghei
Subsystem of iAM_Pb448, a genome-scale metabolic model of Plasmodium berghei. It holds 17 reactions and 2 genes.
The model file names no subsystems; reactions are grouped by the subsystem or pathway that their identifiers have in BiGG, VMH, KEGG or MetaCyc, so a group may be only a fragment of its pathway.

1. S-adenosyl methionine transport from the cytosol to the plastid (AMETt_h)
   S-Adenosyl-L-methionine [cytosol] ⇌ S-Adenosyl-L-methionine [chloroplast]

2. Dimethylallyl-diphosphate transport (DMPPth)
   Dimethylallyl diphosphate [chloroplast] ⇌ Dimethylallyl diphosphate [cytosol]

3. H2O transport, chloroplast (H2Oth)
   H2O [cytosol] ⇌ H2O [chloroplast]

4. Fatty acid transport (16:0) (FA160h)
   Hexadecanoate (n-C16:0) [chloroplast] ⇌ Hexadecanoate (n-C16:0) [cytosol]

5. Nadh transport, chloroplast (NADHth)
   NADH [cytosol] → NADH [chloroplast]

6. NADPH transport (NADPHth)
   NADPH [chloroplast] ⇌ NADPH [cytosol]

7. NADP transport  by free diffusion, chloroplast (NADPth)
   NADP+ [cytosol] ⇌ NADP+ [chloroplast]

8. Nad transport, chloroplast (NADth)
   NAD+ [cytosol] ⇌ NAD+ [chloroplast]

9. O2 transport (diffusion), chloroplast (O2thr)
   O2 [cytosol] ⇌ O2 [chloroplast]

10. CMP transport via diffusion, chloroplast (CMPth)
   CMP [cytosol] ⇌ CMP [chloroplast]

11. CO2 chloroplast transport (CO2th)
   CO2 [cytosol] ⇌ CO2 [chloroplast]

12. CoA transporter, chloroplast (COAth)
   CoA [cytosol] ⇌ CoA [chloroplast]

13. Coproporphyrinogen III transport from the cytosol to the chloroplast (CPPPG3t_h)
   Coproporphyrinogen III [cytosol] ⇌ Coproporphyrinogen III [chloroplast]

14. CTP transport via diffusion, chloroplast (CTPth)
   CTP [cytosol] ⇌ CTP [chloroplast]

15. Glyceraldehyde 3-phosphate transport via triose-phosphate translocator (from chloroplast) (G3P_pi_thr)
   Glyceraldehyde 3-phosphate [cytosol] + Phosphate [chloroplast] ⇌ Glyceraldehyde 3-phosphate [chloroplast] + Phosphate [cytosol]
   Genes: PBANKA_110790 and PBANKA_124460

16. Isopentenyl-diphosphate transport (IPDPth)
   Isopentenyl diphosphate [chloroplast] ⇌ Isopentenyl diphosphate [cytosol]

17. Phosphoenolpyruvate:Pi antiporter, chloroplast (PEPPIth)
   Phosphoenolpyruvate [cytosol] + Phosphate [chloroplast] ⇌ Phosphoenolpyruvate [chloroplast] + Phosphate [cytosol]
   Genes: PBANKA_110790 and PBANKA_124460